24-hydroxycholesterol 7alpha-hydroxylase
EC 1.14.14.26
Class: Oxidoreductases > Acting on paired donors, with incorporation or reduction of molecular oxygen > With reduced flavin or flavoprotein as one donor, and incorporation of one atom of oxygen into the other donor
Systematic name: (24S)-cholest-5-ene-3beta,24-diol,NADPH---hemoprotein reductase:oxygen oxidoreductase (7alpha-hydroxylating)
Also called: 24-hydroxycholesterol 7alpha-monooxygenase; CYP39A1; CYP39A1 oxysterol 7alpha-hydroxylase

Reaction:
- (24S)-cholest-5-ene-3beta,24-diol + [reduced NADPH---hemoprotein reductase] + O2 = (24S)-cholest-5-ene-3beta,7alpha,24-triol + [oxidized NADPH---hemoprotein reductase] + H2O

Reactions in KEGG:
- Cerebrosterol + [Reduced NADPH---hemoprotein reductase] + Oxygen <=> (24S)-Cholest-5-ene-3beta,7alpha,24-triol + [Oxidized NADPH---hemoprotein reductase] + H2O (R07208)

Substrates:
- (24S)-cholest-5-ene-3beta,24-diol; [reduced NADPH---hemoprotein reductase]; O2

Products:
- (24S)-cholest-5-ene-3beta,7alpha,24-triol; [oxidized NADPH---hemoprotein reductase]; H2O

Pathways:
- Primary bile acid biosynthesis (map00120)

Comment:
- A P-450 heme-thiolate protein that is found in liver microsomes and in ciliary non-pigmented epithelium [2]. The enzyme is specific for (24S)-cholest-5-ene-3beta,24-diol, which is formed mostly in the brain by EC 1.14.14.25, cholesterol 24-hydroxylase. The direct electron donor to the enzyme is EC 1.6.2.4, NADPH---hemoprotein reductase.

Orthologs:
- 24-hydroxycholesterol 7alpha-hydroxylase (CYP39A1, K07439): human CYP39A1

History:
- EC 1.14.14.26 created 2005 as EC 1.14.13.99, transferred 2016 to EC 1.14.14.26

References:
- Li-Hawkins J et al. Expression cloning of an oxysterol 7alpha-hydroxylase selective for 24-hydroxycholesterol. J Biol Chem 275:16543-9 (2000) PMID:10748047
- Ikeda H et al. Oxysterol 7alpha-hydroxylase (CYP39A1) in the ciliary nonpigmented epithelium of bovine eye. Lab Invest 83:349-55 (2003) PMID:12649335
- Russell DW. The enzymes, regulation, and genetics of bile acid synthesis. Annu Rev Biochem 72:137-74 (2003) PMID:12543708
